Reaction: NADP(+) + nitric oxide + L-citrulline = O2 + NADPH + L-arginine
Not balanced or not checked.
Compounds:
- NADP(+) (MNXM5; chebi:58349), C21H25N7O17P3, charge -3, SMILES NC(=O)C1=CC=C[N+]([C@@H]2O[C@H](COP(=O)([O-])OP(=O)([O-])OC[C@H]3O[C@@H](N4C=NC5=C4N=CN=C5N)[C@H](OP(=O)([O-])[O-])[C@@H]3O)[C@@H](O)[C@H]2O)=C1
- nitric oxide (named as in the source reaction)
- L-citrulline (MNXM732471; chebi:57743), C6H13N3O3, charge 0, SMILES NC(=O)NCCC[C@H]([NH3+])C(=O)[O-]
- O2 (MNXM735438; chebi:15379), O2, charge 0, SMILES O=O
- NADPH (MNXM738702; chebi:57783), C21H26N7O17P3, charge -4, SMILES NC(=O)C1=CN([C@@H]2O[C@H](COP(=O)([O-])OP(=O)([O-])OC[C@H]3O[C@@H](N4C=NC5=C4N=CN=C5N)[C@H](OP(=O)([O-])[O-])[C@@H]3O)[C@@H](O)[C@H]2O)C=CC1
- L-arginine (MNXM739527; chebi:32682), C6H15N4O2, charge 1, SMILES NC(=[NH2+])NCCC[C@H]([NH3+])C(=O)[O-]

The same reaction in each source database:
- SABIO-RK: H+ + L-Arginine + NADPH + O2 = NADP+ + L-Citrulline + Nitric oxide

Names: nitric-oxide synthase (NADPH); nitric-oxide synthase (flavodoxin)
EC numbers: 1.14.13.39 (nitric-oxide synthase (NADPH)); 1.14.14.47 (nitric-oxide synthase (flavodoxin))
Source identifiers: SABIO-RK 969
MetaNetX MNXR133914
